A compound

Properties:
Formula: C16H19N2
Exact mass: 239.1548
Mol weight: 239.3355

Reactions:
Festuclavine + NAD+ <=> this compound + NADH + H+ (R10163, EC 1.5.1.44)
Dihydrochanoclavine-I aldehyde + H+ <=> this compound + H2O (R12091)

Pathways:
Indole alkaloid biosynthesis (map00901)
Metabolic pathways (map01100)
Biosynthesis of secondary metabolites (map01110)

Modules:
Fumigaclavine biosynthesis, chanoclavine-I aldehyde => fumigaclavine C (M00964)

The compound described above: 6,8-Dimethyl-6,7-didehydroergoline
KEGG compound C20409

Cross-references:
PubChem: 163312146
